Organism: Corynebacterium jeikeium K411
Source: RegPrecise 3
Regulator type: Transcription factor
Regulation mode: repressor
Size: 3 genes in 1 operons
Method: comparative genomics reconstruction; positions are relative to the first gene's start codon

Regulated operons:
Operon nrdH-nrdI-nrdE
  Sites: TGGCTAGATGTAGTGG at -273 (score 3.7); CTACTAGATATTGTGC at -220 (score 4.7); CCCCAAAATGTTGTGT at -188 (score 4.3)
  nrdH (jk0476): Glutaredoxin-like protein NrdH, required for reduction of Ribonucleotide reductase class Ib
  nrdI (jk0477): Ribonucleotide reduction protein NrdI
  nrdE (jk0478): Ribonucleotide reductase of class Ib (aerobic), alpha subunit (EC 1.17.4.1)

Regulon: NrdR regulon
Biological process: Deoxyribonucleotide biosynthesis
Effector: Deoxyribonucleotides
Regulator family: NrdR
Regulator locus tag: jk1105
Regulog: NrdR - Corynebacteriaceae
